Organism: Homo sapiens
General function: Involved in folic acid binding
Domains: Folate_carrier (PF01770)

Associated metabolites
Thiamine

Gene Ontology
Component: cell part; membrane
Function: transmembrane transporter activity; reduced folate carrier activity; active transmembrane transporter activity; secondary active transmembrane transporter activity; binding; folic acid binding; transporter activity; amino acid binding; carboxylic acid binding
Process: transport; establishment of localization

Protein: Solute carrier family 19 (Thiamine transporter), member 2 (gene SLC19A2, UniProt Q5TIE1, HMDBP10781, locus 1q23.3)